MNXR175621: pectase

Reaction: PECTATE (MNXM588919) + methanol (MNXM729799) = Pectin (MNXM725889) + H2O (WATER)
Not balanced or not checked.
Compounds:
- PECTATE (MNXM588919; seedM:cpd27777), C18H21O17*2, charge -3, SMILES [*][C@@H]1[C@H](O)[C@@H](O)[C@@H](O[C@@H]2[C@H](O)[C@@H](O)[C@@H](O[C@@H]3[C@H](O)[C@@H](O)[C@@H]([*])O[C@@H]3C(=O)[O-])O[C@@H]2C(=O)[O-])O[C@@H]1C(=O)[O-]
- methanol (MNXM729799; chebi:17790), CH4O, charge 0, SMILES [H]OC([H])([H])[H]
- Pectin (MNXM725889; seedM:cpd27835), C21H30O17*2, charge 0, SMILES [*][C@@H]1[C@H](O)[C@@H](O)[C@@H](O[C@@H]2[C@H](O)[C@@H](O)[C@@H](O[C@@H]3[C@H](O)[C@@H](O)[C@@H]([*])O[C@@H]3C(=O)OC)O[C@@H]2C(=O)OC)O[C@@H]1C(=O)OC
- H2O (WATER; mnx:WATER), H2O, charge 0, SMILES [H]O[H]
EC numbers: 3.1.1.11 (pectinesterase)

The same reaction in each source database:
- ModelSEED rxn20505 (pectase; PECTINESTERASE-RXN.c; pectin demethoxylase; pectin methoxylase; pectin methyl esterase; pectin methylesterase; pectin pectylhydrolase; pectinesterase; pectinoesterase): H2O + Pectin = Methanol + PECTATE
- ModelSEED rxn38245 (PECTINESTERASE-RXN.e; pectase; pectin demethoxylase; pectin methoxylase; pectin methyl esterase; pectin methylesterase; pectin pectylhydrolase; pectinesterase; pectinoesterase): H2O + Pectin = Methanol + PECTATE
- ModelSEED rxn38246 (PECTINESTERASE-RXN.n; pectase; pectin demethoxylase; pectin methoxylase; pectin methyl esterase; pectin methylesterase; pectin pectylhydrolase; pectinesterase; pectinoesterase): H2O + Pectin = Methanol + PECTATE
- ModelSEED rxn38247 (PECTINESTERASE-RXN.w; pectase; pectin demethoxylase; pectin methoxylase; pectin methyl esterase; pectin methylesterase; pectin pectylhydrolase; pectinesterase; pectinoesterase): H2O + Pectin = Methanol + PECTATE
